Pathway: dimethylallyl diphosphate biosynthesis
Organism: Bartonella henselae (strain ATCC 49882 / DSM 28221 / CCUG 30454 / Houston 1) (Rochalimaea henselae)

Class: Isoprenoid biosynthesis

Sub-pathway: dimethylallyl diphosphate from (2E)-4-hydroxy-3-methylbutenyl diphosphate
Step 1 of 1: 4-hydroxy-3-methylbut-2-enyl diphosphate reductase, gene ispH (BH04410), UniProt Q6G4C5, EC 1.17.7.4
  isopentenyl diphosphate + 2 oxidized [2Fe-2S]-[ferredoxin] + H2O = (2E)-4-hydroxy-3-methylbut-2-enyl diphosphate + 2 reduced [2Fe-2S]-[ferredoxin] + 2 H(+) [RHEA:24488]
  dimethylallyl diphosphate + 2 oxidized [2Fe-2S]-[ferredoxin] + H2O = (2E)-4-hydroxy-3-methylbut-2-enyl diphosphate + 2 reduced [2Fe-2S]-[ferredoxin] + 2 H(+) [RHEA:24825]
  Cofactors: [4Fe-4S] cluster
  Evidence for the pathway: by sequence model
